Candidate Homo sapiens genes, from OCR of the figure and alias matching: PDK1, AKT1, SGK1, AKT2, NCR1, NCR2

Caption: Neuroendocrine pathways regulate stress tolerance in C. elegans []. Schematic depiction of the three neuroendocrine pathways that regulate stress responses in C. elegans. (a) The IGF/IL signaling pathway. IL ligands bind the IL receptor DAF-2 to activate a phosphorylation cascade, which then activates the PI3 kinase AGE-1. This results in the phosphorylation of the ACG kinases, AKT-1 AKT-2 and SGK-1, which ultimately phosphorylate DAF-16 and SKN-1. Phosphorylated DAF-16 and SKN-1 are cytoplasmic and inactive. Unphosphorylated DAF-16 and SKN-1 are active and translocate to the nucleus to transcribe their target genes. IL signaling also modulates the activity of HSF1 in manner yet to be characterized, (b) The TGF-β signaling pathway in C. elegans has all the components of the canonical TGF-β signaling pathway. The TGF-β ligand DAF-7 binds the type I and type II receptors DAF-1 and DAF-4 to modulate the phosphorylation state of the downstream SMAD proteins DAF-8 and DAF-14. DAF-8 and DAF-14 inhibit the function of a DAF-3, a co-SMAD and DAF-5, a protein homologous to the Sno/Ski family of oncogenes. Phosphorylated DAF-8 and DAF-14 translocate to the nucleus where they transcribe its target genes involved in the development of dauer larvae. (c) The nuclear hormone receptor (NR) signaling pathway. Insulin/IGF-I and TGF-β peptide signals converge on the nuclear receptor branch of the dauer pathway. NCR-1/2, a Niemann-Pick C1 homolog, delivers cholesterol to DAF-9, presumably triggering the synthesis of steroid hormone. In the presence of hormone, DAF-12 directs expression of genes involved in reproductive development and the animals are not stress tolerant. In unfavorable environments, hormonal pathways are suppressed and unliganded DAF-12 specifies dauer development and stress resistance.
Paper: Integrating the stress response: lessons for neurodegenerative diseases from C. elegans. Veena Prahlad, et al. Trends Cell Biol. ;19(2):52-61. PMC4843516, Figure 2
Pathway figure: Neuroendocrine pathways regulate stress tolerance in C
